Characterised fungal biosynthetic genes: UCS1025A (FunBGCs)

Organism: Acremonium sp. KY4917

Genes, in cluster order
- ucsK (QBC88155.1; 526 aa, +): cytochrome P450 monooxygenase UcsK